A drug

## Properties
Type: Monoclonal antibody

## Efficacy
Antineoplastic, Receptor tyrosine kinase inhibitor, Anti-HER2 antibody

## Diseases
Breast cancer (HER2 positive)

## Targets
ERBB2* (HER2, CD340) [HSA_VAR:2064v1 2064v3]

## Pathways of the targets
ErbB signaling pathway (hsa04012)
Pathways in cancer (hsa05200)
Breast cancer (hsa05224)

## Networks
Breast cancer (nt06270)

## Class
Antineoplastic
DG01918  Tyrosine kinase inhibitor
DG01917  Receptor tyrosine kinase inhibitor
DG03158  HER2 inhibitor

Name of this drug: Pertuzumab (USAN/INN)
KEGG drug D05446
Also called: Pertuzumab (genetical recombination) (JAN); Perjeta (TN)

## Classification
Anatomical Therapeutic Chemical (ATC) classification > L ANTINEOPLASTIC AND IMMUNOMODULATING AGENTS > L01 ANTINEOPLASTIC AGENTS > L01F MONOCLONAL ANTIBODIES AND ANTIBODY DRUG CONJUGATES > L01FD HER2 (Human Epidermal Growth Factor Receptor 2) inhibitors > L01FD02 Pertuzumab
USP drug classification > Antineoplastics > Monoclonal Antibody/Antibody-Drug Conjugate > Pertuzumab
Therapeutic category of drugs in Japan > 4  Agents affecting cellular function > 42  Antineoplastics > 429  Miscellaneous > 4291  Other Antitumors
Drug groups > Antineoplastic > DG01918  Tyrosine kinase inhibitor > DG01917  Receptor tyrosine kinase inhibitor > DG03158  HER2 inhibitor
Drug classes > Antineoplastic > DG03158  HER2 inhibitor
Target-based classification of drugs > Protein kinases > Receptor tyrosine kinases (RTK) > EGFR family > ERBB2* (HER2, CD340) [HSA_VAR:2064v1 2064v3]
New drug approvals in the USA [br08319.html] > New molecular entities and new therapeutic biological products
New drug approvals in Europe [br08329.html] > European public assessment reports (EPAR) authorised medicine
New drug approvals in Japan [br08318.html] > Drugs with new active ingredients
New drug approvals in the USA, Europe and Japan [br08328.html] > Approval dates by FDA, EMA and PMDA
Pharmacogenomic biomarkers [br08341.html] > Somatic variations in targeted cancer therapies

## Comment
Therapeutic category: 4291
ATC code: L01FD02
Product: D05446<JP/US>
Product (mixture): D11934<JP/US>

## Cross-references
CAS: 380610-27-5
PubChem: 47207115
